L-asparagine biosynthesis III (tRNA-dependent)

Organism: Synechococcus elongatus PCC 7942
Source: SynelCyc 26.5

Identifier: PWY490-4
Synonyms: L-asparaginyl-tRNAasn biosynthesis via transamidation
Pathway class: L-asparagine Biosynthesis; Aminoacyl-tRNA Charging
Evidence: computational, experimental
References: PMID 9789001

Summary:
L-asparagine, one of the 21 cotranslationally inserted amino acids that make up proteins, is known to be synthesized from aspartate in an ATP-dependent amidation reaction. Two mechanistically distinct asparagine synthetases are known. The one encoded by asnA utilizes ammonia as amide donor, whereas the asnB-derived protein works with glutamine. These enzymes are present in organisms of all domains, the major one being asparagine synthetase B, which is encoded in different organisms by a small number of related genes.

Until recently these enzymes were assumed to be the sole biosynthetic route to asparagine. However, some organisms, such as Thermus thermophilus and Deinococcus radiodurans, lack these enzymes; instead they employ a tRNA-dependent transamidation mechanism for conversion of aspartate to asparagine [PMID 9789001]. Two routes of Asn-tRNA synthesis exist in D. radiodurans. one is the canonical asparaginyl-tRNA synthetase. The second is a tRNA-dependent two-step pathway, which is described here. In the first step a nondiscriminating aspartyl-tRNA synthetase generates the misacylated an L-aspartyl-[tRNAAsn] species, which then is amidated to the correctly charged an L-asparaginyl-[tRNAAsn] by the heterotrimeric glutamyl-tRNA(Gln) amidotransferase, encoded by the gatA, gatB and gatC genes, with glutamine serving as the amide donor. It has been shown that at least in D. radiodurans and T. thermophilus this pathway synthesizes the cell’s entire supply of asparagine. It was also suggested that the pathway occurs in many bacteria as the sole synthetic route to this essential amino acid [PMID 11880622].

Since Synechococcus elongatus does not have the asnA or asnB genes, it is assumed that it also utilizes the tRNA-dependent transamidation pathway as the sole route to asparagine

Steps:
1. tRNAAsn + L-aspartate + ATP + H+ => an L-aspartyl-[tRNAAsn] + diphosphate + AMP (EC 6.1.1; RXN490-3616)
   enzyme: aspartyl-tRNA synthetase, encoded by aspS (SYNPCC7942_1313); located in cytosol
2. L-glutamine + an L-aspartyl-[tRNAAsn] + ATP + H2O => L-glutamate + an L-asparaginyl-[tRNAAsn] + phosphate + ADP + H+ (EC 6.3.5.6; 6.3.5.6-RXN)
   enzyme: anspartyl-tRNA(Asn) amidotransferase, encoded by gatA (SYNPCC7942_2117) + gatB (SYNPCC7942_0118) + gatC (SYNPCC7942_2322); evidence: experimental, PMID 9789001. Note: This reaction has not been verified in Synechococcus elongatus, but was verified in other organisms, and has been suggested as the routine mechanism of asparagine biosynthesis in all organisms that lack the asnAB genes [PMID 9789001, 11880622].
3. an L-asparaginyl-[tRNAAsn] + H2O => L-asparagine + tRNAAsn + 2 H+ (EC 3.1.1.29; RXN-12460)
   enzyme: peptidyl-tRNA hydrolase, encoded by pth (SYNPCC7942_0227); located in cytosol

Genes (6): aspS, gatA, gatB, gatC, pth, tRNA-Asn1
